# Putative N-acetylmannosamine-6-phosphate 2-epimerase (nanE, b3223, UniProt P0A761); also called ManNAc-6-P epimerase

Organism: Escherichia coli K-12 MG1655
EC: 5.1.3.9
General function: Involved in catalytic activity
Specific function: Converts N-acetylmannosamine-6-phosphate (ManNAc-6-P) to N-acetylglucosamine-6-phosphate (GlcNAc-6-P) (Potential)

## Reactions
N-acyl-D-glucosamine 6-phosphate => N-acyl-D-mannosamine 6-phosphate
N-Acyl-D-glucosamine 6-phosphate <=> N-Acyl-D-mannosamine 6-phosphate

## Pathways
N-acetylneuraminate and N-acetylmannosamine and N-acetylglucosamine degradation (PW002030); Amino sugar and nucleotide sugar metabolism (ec00520)

## Metabolites
N-Acetyl-D-Glucosamine 6-Phosphate; N-Acetyl-D-mannosamine 6-phosphate

## Gene Ontology
Function: catalytic activity; isomerase activity; N-acylglucosamine-6-phosphate 2-epimerase activity; racemase and epimerase activity; racemase and epimerase activity, acting on carbohydrates and derivatives
Process: alcohol metabolic process; amino sugar metabolic process; mannosamine metabolic process; metabolic process; monosaccharide metabolic process; N-acetylmannosamine metabolic process; small molecule metabolic process

## References
PMID 9278503, PMID 16738553, PMID 9864311